endo-chitodextinase
EC 3.2.1.202
Class: Hydrolases > Glycosylases > Glycosidases, i.e. enzymes that hydrolyse O- and S-glycosyl compounds
Systematic name: (1->4)-2-acetamido-2-deoxy-beta-D-glucan diacetylchitobiohydrolase (endo-cleaving)
Also called: endo I (gene name); chitodextrinase (ambiguous); endolytic chitodextrinase; periplasmic chitodextrinase

[Reaction]
Hydrolysis of chitodextrins, releasing N,N'-diacetylchitobiose and small amounts of N,N',N''-triacetylchitotriose.

[Comment]
The enzyme, characterized from the bacterium Vibrio furnissii, is an endo-cleaving chitodextrinase that participates in the the chitin catabolic pathway found in members of the Vibrionaceae. Unlike EC 3.2.1.14, chitinase, it has no activity on chitin. The smallest substrate is a tetrasaccharide, and the final products are N,N'-diacetylchitobiose and small amounts of N,N',N''-triacetylchitotriose. cf. EC 3.2.1.200, exo-chitinase (non-reducing end), and EC 3.2.1.201, exo-chitinase (reducing end).

[Orthologs]
endo-chitodextinase (endo_I, K21606)

[History]
EC 3.2.1.202 created 2017

[References]
Bassler BL et al. Chitin utilization by marine bacteria. Degradation and catabolism of chitin oligosaccharides by Vibrio furnissii. J Biol Chem 266:24276-86 (1991) PMID:1761533
Keyhani NO and Roseman S. The chitin catabolic cascade in the marine bacterium Vibrio furnissii. Molecular cloning, isolation, and characterization of a periplasmic chitodextrinase. J Biol Chem 271:33414-24 (1996) PMID:8969204
